Participants:
- (2E,4E,6E)-octa-2,4,6-trienyl-[ACP]: GENERIC:16617; reactive part O-{S-[(2E,4E,6E)-octa-2,4,6-trienyl]pantetheine-4'-phosphoryl}serine residue (CHEBI:155872)
- AH2 [hydrogen donor]: CHEBI:17499; formula H2R, charge 0; SMILES [H]*[H]
- 4 x malonyl-CoA [malonyl-CoA(5−)]: CHEBI:57384; formula C24H33N7O19P3S, charge -5; SMILES CC(C)(COP(=O)([O-])OP(=O)([O-])OC[C@H]1O[C@@H](n2cnc3c(N)ncnc32)[C@H](O)[C@@H]1OP(=O)([O-])[O-])[C@@H](O)C(=O)NCCC(=O)NCCSC(=O)CC(=O)[O-]
- 3 x H(+) [hydron]: CHEBI:15378; formula H, charge 1; SMILES [H+]
- 2,4-dihydroxy-6-[(3E,5E,7E)-2-oxonona-3,5,7-trienyl]benzaldehyde [2,4-dihydroxy-6-[(3E,5E,7E)-2-oxonona-3,5,7-trienyl]benzaldehyde(1−)]: CHEBI:155862; formula C16H15O4, charge -1; SMILES C/C=C/C=C/C=C/C(=O)Cc1cc([O-])cc(O)c1C=O
- holo-[ACP]: GENERIC:9685; reactive part O-(pantetheine-4'-phosphoryl)-L-serine residue (CHEBI:64479)
- A [hydrogen acceptor]: CHEBI:13193; formula R, charge 0; SMILES *
- H2O [water]: CHEBI:15377; formula H2O, charge 0; SMILES O
- 4 x CO2 [carbon dioxide]: CHEBI:16526; formula CO2, charge 0; SMILES O=C=O
- 4 x CoA [coenzyme A(4−)]: CHEBI:57287; formula C21H32N7O16P3S, charge -4; SMILES CC(C)(COP(=O)([O-])OP(=O)([O-])OC[C@H]1O[C@@H](n2cnc3c(N)ncnc32)[C@H](O)[C@@H]1OP(=O)([O-])[O-])[C@@H](O)C(=O)NCCC(=O)NCCS
Reaction SMILES (left to right): *N[C@@H](COP(=O)([O-])OCC(C)(C)[C@@H](O)C(=O)NCCC(=O)NCCSC(=O)/C=C/C=C/C=C/C)C(*)=O.CC(C)(COP(=O)([O-])OP(=O)([O-])OC[C@H]1O[C@@H](N2C=NC3=C2N=CN=C3N)[C@H](O)[C@@H]1OP(=O)([O-])[O-])[C@@H](O)C(=O)NCCC(=O)NCCSC(=O)CC(=O)[O-].CC(C)(COP(=O)([O-])OP(=O)([O-])OC[C@H]1O[C@@H](N2C=NC3=C2N=CN=C3N)[C@H](O)[C@@H]1OP(=O)([O-])[O-])[C@@H](O)C(=O)NCCC(=O)NCCSC(=O)CC(=O)[O-].CC(C)(COP(=O)([O-])OP(=O)([O-])OC[C@H]1O[C@@H](N2C=NC3=C2N=CN=C3N)[C@H](O)[C@@H]1OP(=O)([O-])[O-])[C@@H](O)C(=O)NCCC(=O)NCCSC(=O)CC(=O)[O-].CC(C)(COP(=O)([O-])OP(=O)([O-])OC[C@H]1O[C@@H](N2C=NC3=C2N=CN=C3N)[C@H](O)[C@@H]1OP(=O)([O-])[O-])[C@@H](O)C(=O)NCCC(=O)NCCSC(=O)CC(=O)[O-].[H]*[H].[H+].[H+].[H+]>>C/C=C/C=C/C=C/C(=O)CC1=CC([O-])=CC(O)=C1C=O.*N[C@@H](COP(=O)([O-])OCC(C)(C)[C@@H](O)C(=O)NCCC(=O)NCCS)C(*)=O.*.O=C=O.O=C=O.O=C=O.O=C=O.CC(C)(COP(=O)([O-])OP(=O)([O-])OC[C@H]1O[C@@H](N2C=NC3=C2N=CN=C3N)[C@H](O)[C@@H]1OP(=O)([O-])[O-])[C@@H](O)C(=O)NCCC(=O)NCCS.CC(C)(COP(=O)([O-])OP(=O)([O-])OC[C@H]1O[C@@H](N2C=NC3=C2N=CN=C3N)[C@H](O)[C@@H]1OP(=O)([O-])[O-])[C@@H](O)C(=O)NCCC(=O)NCCS.CC(C)(COP(=O)([O-])OP(=O)([O-])OC[C@H]1O[C@@H](N2C=NC3=C2N=CN=C3N)[C@H](O)[C@@H]1OP(=O)([O-])[O-])[C@@H](O)C(=O)NCCC(=O)NCCS.CC(C)(COP(=O)([O-])OP(=O)([O-])OC[C@H]1O[C@@H](N2C=NC3=C2N=CN=C3N)[C@H](O)[C@@H]1OP(=O)([O-])[O-])[C@@H](O)C(=O)NCCC(=O)NCCS.[H]O[H]
Status: approved, chemically balanced.

Enzymes curated in Swiss-Prot (1 proteins, 1 organisms):
- Aspergillus nidulans (strain FGSC A4 / ATCC 38163 / CBS 112.46 / NRRL 194 / M139) (Emericella nidulans): pkhA, Non-reducing polyketide synthase pkhA (Q5BBP8; physiological direction left-to-right; experimental; PMID:22510154)

Literature: PMID:22510154

These participants make up RHEA:64524: (2E,4E,6E)-octa-2,4,6-trienyl-[ACP] + 4 malonyl-CoA + AH2 + 3 H(+) = 2,4-dihydroxy-6-[(3E,5E,7E)-2-oxonona-3,5,7-trienyl]benzaldehyde + holo-[ACP] + A + 4 CO2 + 4 CoA + H2O
